Relations of Homo sapiens MIR638 in Comparative Toxicogenomics Database, through Pathway Commons

MIR638 is affected by 17beta-estradiol [PMID 22403704, 24877718]; 17beta-hydroxy-5alpha-androstan-3-one [PMID 25846647]; DDT [PMID 22403704]; PhIP [PMID 24877718]; Radon [PMID 23294299]; Resveratrol [PMID 20637737, 22016468]; acrolein [PMID 24812010]; arsenite(3-) [PMID 22728250]; benzo[a]pyrene [PMID 22048643]; biphenyl-4-amine [PMID 24857880]; bisphenol A [PMID 22403704]; cadmium dichloride [PMID 20145152]; cisplatin [PMID 20145152]; doxorubicin [PMID 22048643]; morphine [PMID 20564181]; polycyclic arene [PMID 22048643]; progesterone [PMID 22950660].